Relations of Homo sapiens MRE11 in Comparative Toxicogenomics Database, through Pathway Commons
Gene-to-gene relations here were derived automatically, often by joining two papers through a shared chemical. They need not mean that one gene acts on the other.

MRE11 has its expression controlled by CYP3A4 [PMID 33884520]; FGF2 [PMID 37664457].
MRE11 is affected by (-)-epigallocatechin 3-gallate [PMID 22079256]; 2,4,6-tribromophenol [PMID 31675489]; 2,4-dibromophenyl 2,4,6-tribromophenyl ether [PMID 31675489]; 3,3',5,5'-tetrabromobisphenol A [PMID 31675489]; 5-aza-2'-deoxycytidine [PMID 17991895]; Bisphenol B [PMID 34186270]; CD437 [PMID 15059897]; CGP 52608 [PMID 28238834]; Copper [PMID 20931265]; Enterolactone [PMID 19167446]; FR900359 [PMID 37730182]; N,N-dimethylformamide [PMID 26387567]; Nonidet P-40 [PMID 26552463]; Resveratrol [PMID 19167446, 22644231, 23557933]; T-2 toxin [PMID 34581912]; Zinc deficiency [PMID 18356318]; aflatoxin B1 [PMID 27153756]; all-trans-retinoic acid [PMID 33167477]; antimycin A [PMID 33512557]; aristolochic acid A [PMID 33212167]; azoxystrobin [PMID 33512557]; benzo[a]pyrene [PMID 22228805, 28461126]; bisphenol A [PMID 31675489, 34186270, 36232920]; bromoacetate [PMID 19753638]; caffeine [PMID 35688186].
MRE11 is affected by camptothecin [PMID 24792648]; cannabidiol [PMID 36519830]; chromium(6+) [PMID 25173789]; cisplatin [PMID 26723870, 30871063]; copper(II) sulfate [PMID 19549813]; coumarin [PMID 35688186]; coumestrol [PMID 19167446]; cyclosporin A [PMID 20106945]; cylindrospermopsin [PMID 23726867]; decabromodiphenyl ether [PMID 31675489]; dicrotophos [PMID 28302478]; doxorubicin [PMID 29803840, 36634904]; hydrogen peroxide [PMID 20044591]; ivermectin [PMID 32959892]; methyl methanesulfonate [PMID 23649840]; methylmercury chloride [PMID 23458150, 28001369]; myristicin [PMID 24792648]; oxybenzone [PMID 36581016]; paracetamol [PMID 22230336]; pentamidine [PMID 20144237]; picoxystrobin [PMID 33512557]; potassium chromate [PMID 22079256]; quercetin [PMID 21632981]; rotenone [PMID 18191903, 33512557]; sunitinib [PMID 31533062].
MRE11 is affected by thiosemicarbazone [PMID 20931265]; valproic acid [PMID 23179753, 27188386].
MRE11 is in a complex with NBN [PMID 8756642, 9590181, 9705271, 10346816, 10426999, 10612394 and 20 more]; RAD50 [PMID 8756642, 9590181, 9651580, 9705271, 10346816, 10426999 and 25 more]; RORA.